EC 7.2.2.5: ABC-type Mn(2+) transporter

Other names: ABC-type manganese permease complex; manganese-transporting ATPase
Class: Translocases (EC 7.-.-.-) > Catalysing the translocation of inorganic cations (EC 7.2.-.-) > Linked to the hydrolysis of a nucleoside triphosphate (EC 7.2.2.-)
Reaction catalysed:
- Mn(2+)(out) + ATP + H2O = Mn(2+)(in) + ADP + phosphate + H(+)
Rhea reactions: Mn(2+)(out) + ATP + H2O = Mn(2+)(in) + ADP + phosphate + H(+) (RHEA:17365)
Comments:
- ATP-binding cassette (ABC) type transporter, characterized by the presence of two similar ATP-binding domains.
- A bacterial enzyme that interacts with an extracytoplasmic substrate binding protein and mediates the import of Mn(2+), Zn(2+) and iron chelates.
- Formerly EC 3.6.3.35.

Swiss-Prot proteins (1 in 1 organisms):
- Streptococcus gordonii: scaC (P42360)
